Protoheme biosynthesis in Staphylococcus aureus (strain USA300 / TCH1516)

Class: Porphyrin-containing compound metabolism

Member: Coproheme decarboxylase, gene chdC (USA300HOU_0580), UniProt A8YZT4, EC 1.3.98.5
  Fe-coproporphyrin III + 2 H2O2 + 2 H(+) => heme b + 2 CO2 + 4 H2O [RHEA:56516]
  Fe-coproporphyrin III + H2O2 + H(+) => harderoheme III + CO2 + 2 H2O [RHEA:57940]
  harderoheme III + H2O2 + H(+) => heme b + CO2 + 2 H2O [RHEA:57944]
  Cofactors: Fe-coproporphyrin III
  Evidence for the pathway: by sequence model
